Glycerophosphocholine (cpd00507) in ModelSEED biochemistry

formula C8H20NO6P, charge 0, mass 257.0; SMILES C[N+](C)(C)CCOP(=O)([O-])OC[C@H](O)CO; InChIKey SUHOQUVVVLNYQR-MRVPVSSYSA-N

Synonyms: (2R)-2,3-dihydroxypropyl 2-(trimethylammonio)ethyl phosphate; (2R)-2,3-dihydroxypropyl 2-(trimethylazaniumyl)ethyl phosphate; 2-{[(2R)-2,3-dihydroxypropoxy](hydroxy)phosphoryloxy}-N,N,N-trimethylethanaminium; sn-3-GPC; sn-glycero-3-phosphocholine; Choline alphoscerate; Choline glycerophosphate; Cholini glycerophosphas

KEGG C00670; MetaCyc L-1-GLYCERO-PHOSPHORYLCHOLINE; ChEBI 16870; BiGG g3pc

Formed in:
- H2O + 2-Lysolecithin <=> Carboxylic acid + Glycerophosphocholine (rxn01983, EC 3.1.1.5)
- H2O + 1-Alkenylglycerophosphocholine <=> H+ + Glycerophosphocholine + Alkenate (rxn03102, EC 3.1.1.5)
- 2 H2O + Lecithin <=> 2 Carboxylic acid + Glycerophosphocholine (rxn05962, EC 3.1.1.5)
- H2O + 1-Alkenylglycerophosphocholine <=> Glycerophosphocholine + RCHO (rxn06232, EC 3.3.2.2)
- H2O [inside] + ATP [inside] + Glycerophosphocholine [outside] => ADP [inside] + Phosphate [inside] + H+ [inside] + Glycerophosphocholine [inside] (rxn08553)
- Glycerophosphocholine [inside] <=> Glycerophosphocholine [outside] (rxn08554)
- H2O + acyl-glycerophosphocholine <=> H+ + 0.36 Palmitate + Glycerophosphocholine + 0.02 Myristic acid + 0.07 hexadecenoate + 0.5 octadecenoate + 0.05 tetradecenoate (rxn10084)
- acyl-glycerophosphocholine + Phospatidylglycerol (Ecoli) <=> Glycerophosphocholine + acyl phosphatidylglycerol (rxn10086)
- H2O + 0.005 Lecithin <=> 0.27 Palmitate + 0.5 Glycerophosphocholine + 0.05 ocdca + 0.02 Decanoate + 0.06 ddca + 0.1 Myristic acid + 0.17 hexadecenoate + 0.24 octadecenoate + 0.09 octadecadienoate (n-C18:2) (rxn13382)
- H2O + 3-Lysolecithin <=> Glycerophosphocholine + Fatty acid (rxn15365, EC 3.1.1.5)
- H2O + 1-Alkenylglycerophosphocholine <=> Glycerophosphocholine + Aldehydes (rxn18022, EC 3.3.2.2)
- H2O + 2-Acylglycero-Phosphocholines <=> Glycerophosphocholine + Carboxylates (rxn20063, EC 3.1.1.5)
- H2O + 0.005 Lecithin <=> H+ + 0.27 Palmitate + 0.5 Glycerophosphocholine + 0.05 ocdca + 0.02 Decanoate + 0.06 ddca + 0.1 Myristic acid + 0.17 hexadecenoate + 0.24 octadecenoate + 0.09 octadecynoate (rxn30421)
- H2O + 1-(9Z,12Z-octadecadienoyl)-sn-glycero-3-phosphocholine => H+ + Glycerophosphocholine + Linoleate (rxn36755, EC 3.1.1.5)
- 2 H2O + Lecithin <=> Glycerophosphocholine + 2 Fatty acid (rxn39288)
- H2O + 2-Lysolecithin <=> Glycerophosphocholine + Fatty acid (rxn39361)
- 2 H2O + Lecithin <=> Glycerophosphocholine + 2 Carboxylates (rxn40873)
- H2O + 2-Lysophosphatidylcholines <=> Glycerophosphocholine + Carboxylates (rxn43929)
- H2O + 1-Alkenylglycerophosphocholine <=> Glycerophosphocholine + Fatty-Aldehydes (rxn46875)
- H2O + a 1-acyl-sn-glycero-3-phosphocholine <=> Carboxylic acid + Glycerophosphocholine (rxn48959)
- H2O + 1-Alkenylglycerophosphocholine <=> Glycerophosphocholine + a 2,3-saturated aldehyde (rxn49486)
- 2 H2O + a 1,2-diacyl-sn-glycero-3-phosphocholine <=> Glycerophosphocholine + 2 a carboxylate (rxn50112)
- 2 a 1-acyl-sn-glycero-3-phosphocholine <=> Glycerophosphocholine + a 1,2-diacyl-sn-glycero-3-phosphocholine (rxn50127)
- H2O + 1-Palmitoylglycerophosphocholine => H+ + Palmitate + Glycerophosphocholine (rxn51174)
- H2O + 1-Oleoylglycerophosphocholine => H+ + Glycerophosphocholine + Oleate (rxn51252)
- H2O + 2-(5Z,8Z,11Z,14Z)-eicosatetraenoyl-sn-glycero-3-phosphocholine => H+ + Arachidonate + Glycerophosphocholine (rxn51257)
- H2O + 1-(5Z,8Z,11Z,14Z-eicosatetraenoyl)-sn-glycero-3-phosphocholine => H+ + Arachidonate + Glycerophosphocholine (rxn51258)
- 2 H2O + 1,2-(9Z-octadecenoyl)-sn-glycero-3-phosphocholine => 2 H+ + Glycerophosphocholine + 2 Oleate (rxn51259)
- 2 1-Palmitoylglycerophosphocholine <=> Glycerophosphocholine + 1,2-dihexadecanoyl-sn-glycero-3-phosphocholine (rxn51269)
- H2O + 1-18:0-lysoPC => H+ + Glycerophosphocholine + ocdca (rxn51271)
- 1-Palmitoylglycerophosphocholine + 1-16:0-lysoPE <=> Glycerophosphocholine + 1,2-dipalmitoyl-phosphatidyl-ethanolamine (rxn51273)
- H2O + 2-hexadecanoyl-sn-glycero-3-phosphocholine => H+ + Palmitate + Glycerophosphocholine (rxn51274)
- 2 2-hexadecanoyl-sn-glycero-3-phosphocholine <=> Glycerophosphocholine + 1,2-dihexadecanoyl-sn-glycero-3-phosphocholine (rxn51275)
- 2 2-(5Z,8Z,11Z,14Z)-eicosatetraenoyl-sn-glycero-3-phosphocholine <=> Glycerophosphocholine + 1,2-di-(5Z,8Z,11Z,14Z-eicosatetraenoyl)-sn-glycero-3-phosphocholine (rxn51285)
- 2 H2O + 1,2-dihexadecanoyl-sn-glycero-3-phosphocholine => 2 H+ + 2 Palmitate + Glycerophosphocholine (rxn51288)
- 1-Palmitoylglycerophosphocholine + 1-Acylglycerophosphoinositol <=> Glycerophosphocholine + a 1-acyl-2-hexadecanoyl-sn-glycero-3-phospho-(1D-myo-inositol) (rxn51375)
- 2 a 2-acyl-sn-glycero-3-phosphocholine <=> Glycerophosphocholine + a 1,2-diacyl-sn-glycero-3-phosphocholine (rxn51537)
- 1-Acylglycerophosphoinositol + a 1-acyl-sn-glycero-3-phosphocholine <=> Glycerophosphocholine + L-1-phosphatidyl-inositols (rxn51953)
- H2O + a 2-acyl-sn-glycero-3-phosphocholine <=> Carboxylic acid + Glycerophosphocholine (rxn51964)
- a 1-acyl-sn-glycero-3-phosphocholine + a 1-acyl-sn-glycero-3-phosphoethanolamine <=> Glycerophosphocholine + a 1,2-diacyl-sn-glycero-3-phosphoethanolamine (rxn51967)
- H2O + 2-[(11R)-hydroxy-(5Z,8Z,12E,14Z)-eicosatetraenoyl]-sn-glycero-3-phosphocholine => H+ + Glycerophosphocholine + 11(R)-HETE (rxn53548)
- H2O + 2-(prostaglandin E2)-sn-glycero-3-phosphocholine => H+ + Dinoprostone + Glycerophosphocholine (rxn53549)
- H2O + 2-[(15R)-hydroxy-(5Z,8Z,11Z,13E)-eicosatetraenoyl]-sn-glycero-3-phosphocholine => H+ + Glycerophosphocholine + (15R)-hydroxyeicosapentaenoate (rxn53550)
- H2O + 2-[(15S)-hydroxy-(5Z,8Z,11Z,13E)-eicosatetraenoyl]-sn-glycero-3-phosphocholine => H+ + Glycerophosphocholine + 15(S)-HETE (rxn53551)
- 1-Palmitoylglycerophosphocholine + 1-O-hexadecyl-sn-glycero-3-phosphocholine <=> Glycerophosphocholine + 1-O-hexadecyl-2-hexadecanoyl-sn-glycero-3-phosphocholine (rxn55509)
- 1-Palmitoylglycerophosphocholine + 1-Alkenylglycerophosphoethanolamine <=> Glycerophosphocholine + 1-O-(1Z)-alkenyl-2-hexadecanoyl-sn-glycero-3-phosphoethanolamine (rxn55531)
Consumed in:
- H2O + Glycerophosphocholine => H+ + Glycerol-3-phosphate + Choline (rxn00758, EC 3.1.4.2, 3.1.4.46)
- H2O + Glycerophosphocholine => H+ + Glycerol + Phosphocholine (rxn01886, EC 3.1.4.38)
- Carboxylic acid + Glycerophosphocholine <=> H2O + 3-Lysolecithin (rxn01982, EC 3.1.1.5)
- Glycerophosphocholine + ACYL-COA <=> CoA + 2-Lysophosphatidylcholines (rxn41917)
- Palmitoyl-CoA + Glycerophosphocholine <=> CoA + hexadecanoyl-sn-glycero-3-phosphocholine (rxn54034)
- Glycerophosphocholine + Linoleoyl-CoA <=> CoA + (9Z,12Z-octadecadienoyl)-sn-glycero-3-phosphocholine (rxn54035)
- Glycerophosphocholine + 12-hydroxy-9-octadecenoyl-CoA <=> CoA + (12R-hydroxy-9Z-octadecenoyl)-sn-glycero-3-phosphocholine (rxn54036)
- Glycerophosphocholine + alpha-Linolenoyl-CoA <=> CoA + (9Z,12Z,15Z-octadecatrienoyl)-sn-glycero-3-phosphocholine (rxn54038)
- Oleoyl-CoA + Glycerophosphocholine <=> CoA + (9Z-octadecenoyl)-sn-glycero-3-phosphocholine (rxn54039)
- Glycerophosphocholine + 16:1-delta9-CoA <=> CoA + (9Z-hexadecenoyl)-sn-glycero-3-phosphocholine (rxn54053)
- Glycerophosphocholine + 1-(9Z-octadecenoyl)-sn-glycero-3-phosphoethanolamine <=> Glycerophosphoethanolamine + (9Z-octadecenoyl)-sn-glycero-3-phosphocholine (rxn54055)
- Glycerophosphocholine + an acyl-CoA <=> CoA + a monoacyl-sn-glycero-3-phosphocholine (rxn54473)
- Glycerophosphocholine + an acyl-CoA <=> CoA + a 1-acyl-sn-glycero-3-phosphocholine (rxn54477)